Biosynthesis of montamide A, capsimycin, clifednamide A, frontalamide A and 1 more in Streptomyces sp.

Organism: Streptomyces sp. (NCBI taxon 1931)
Biosynthetic class: NRPS, Type I
Locus: MN817126.1, positions 1-22084
Annotation: completeness unknown, quality questionable.

Compounds
- montamide A: SMILES CC[C@]1(O)C[C@H]2C[C@@H]3[C@@H](C2[C@@H]1C)[C@H](O)C[C@@H]1/C=C/C(O)=C2C(=O)N[C@@H](CCCNC(=O)C=CC[C@H]13)C2=O; database ids npatlas:NPA033493
- capsimycin: SMILES C[C@@H]1C[C@@H]2C3C[C@H]4/C=C/C(=C5C(=O)[C@H](CCCNC(=O)/C=C\C[C@@H]4C3[C@@H]6[C@@H](C2C1[C@H](C)OC)O6)NC5=O)O; database ids npatlas:NPA021085, pubchem:101057989, chemspider:57261243
- clifednamide A: SMILES C[C@@H]1C[C@@H]2[C@H]3C[C@H]4C=CC(=C5C(=O)[C@H](CCCNC(=O)C=CC[C@@H]4[C@H]3C=C[C@H]2[C@@H]1C(=O)C)NC5=O)O; database ids npatlas:NPA024740, pubchem:102048821
- frontalamide A: SMILES C[C@H]1[C@H](C[C@H]2[C@@]1([C@H]3[C@H](C2)[C@H]4C/C=C\C(=O)NCCC(C5C(=O)C(=C(/C=C/[C@@H]4CC3=O)O)C(=O)N5)O)O)C=C; database ids npatlas:NPA024804, pubchem:101515037
- combamide A: SMILES CC(=O)[C@]1(O)C[C@H]2C[C@H]3/C=C/C=C/C(=O)NCCC[C@@H]4NC(=O)C(=C(O)/C=C/C=C/C[C@@H]3[C@H]2[C@@H]1C)C4=O; database ids npatlas:NPA028356, pubchem:146684513

Genes, in cluster order
- QNS30804.1 (196 aa, - strand): phosphotransferase
- QNS30805.1 (502 aa, + strand): glutamate synthase subunit beta. predicted role: biosynthetic, additional; domains Pyr_redox_2
- mtmF (QNS30806.1; 285 aa, + strand): fatty acid hydroxylase
- mtmA (QNS30807.1; 3165 aa, + strand): hybrid non-ribosomal peptide synthetase/type I polyketide syn-thase. predicted role: biosynthetic; domain order PKS_KS(Hybrid-KS) - PKS_AT - PKS_DH - PKS_KR - PKS_PP - Condensation_LCL - AMP-binding - PCP - Thioesterase
- mtmC (QNS30808.1; 574 aa, + strand): phytoene desaturase. predicted role: biosynthetic, additional
- mtmD (QNS30809.1; 351 aa, + strand): NADP-dependent oxidoreductase. predicted role: biosynthetic, additional; domain order PKS_ER
- mtmE (QNS30810.1; 400 aa, + strand): cytochrome P450. predicted role: biosynthetic, additional; domains p450
- QNS30811.1 (284 aa, - strand): hypothetical protein. predicted role: other
- QNS30812.1 (618 aa, - strand): hypothetical protein. predicted role: regulatory; domains Pkinase, APH

References: doi:10.6023/cjoc201912017